The Lysosomal Cobalamin (B12) Transporter (L-B12T) Family (TC 9.A.54)

Transporter Classification Database family. Class 9: Incompletely Characterized Transport Systems; subclass 9.A: Recognized transporters of unknown biochemical mechanism.

Vitamin B12 (cobalamin) is essential in animals for metabolism of branched chain amino acids and odd chain fatty acids, and for remethylation of homocysteine to methionine. The putative lysosomal cobalamin transporter of animals (and possibly other eukaryotes), in humans, when defective, gives rise to cobalamin F-type disease (Ruivo et al., 2009; Rutsch et al., 2010). The protein has 9 TMSs as do many of its homologues. Transmembrane proteins showing sequence similarity are present in most types of eukaryotes as well as bacteria. Some of the latter resemble ABC-type transporters (e.g., 3.A.1.128.2) and RodA of E. coli (9.B.3.1.2).

In the cblF inborn error of vitamin B12 metabolism, free vitamin accumulates in lysosomes, thus hindering its conversion to cofactors. Using homozygosity mapping in 12 unrelated cblF individuals and microcell-mediated chromosome transfer, Rutsch et al., 2009 identified a candidate gene on chromosome 6q13, LMBRD1, encoding LMBD1, a lysosomal membrane protein with homology to the lipocalin membrane receptor LIMR. They identified five different frameshift mutations in LMBRD1 resulting in loss of LMBD1 function, with 18 of the 24 disease chromosomes carrying the same mutation embedded in a common 1.34-Mb haplotype. Transfection of fibroblasts of individuals with cblF with wild-type LMBD1 rescued cobalamin coenzyme synthesis and function. Thus, LMBRD1 is the gene underlying the cblF defect of cobalamin metabolism and suggests that LMBD1 is a lysosomal membrane exporter for cobalamin.

The reaction proposed to be catalyzed is:

Cobalamin (out) → Cobalamin (in)